# UMPS (uridine monophosphate synthetase)

Organism: Homo sapiens
Source: PhosphoSitePlus regulatory sites

Modified sites with a known effect (1):
- S214 phosphorylation: VAANHNGsPLSIKEA | function: enzymatic activity, inhibited | PMID 37291265

Protein type: EC 2.4.2.10; EC 4.1.1.23; Lyase; Nucleotide Metabolism - pyrimidine; Transferase; Xenobiotic Metabolism - drug metabolism - other enzymes
UniProt: P11172
